Kinetic measurements of one enzymatic reaction
Mycobacterium tuberculosis: 4,5:9,10-diseco-3-hydroxy-5,9,17-trioxoandrosta-1(10),2-diene-4-oate hydrolase (EC 3.7.1.17).
  - forward direction; recombinant; pH 8, 24.9 °C; Vmax/Km(3-Hydroxy-5,9,17-trioxo-4,5:9,10-disecoandrosta-1(10),2-dien-4-oate) 1 ± 0.2 s^-1, Km(3-Hydroxy-5,9,17-trioxo-4,5:9,10-disecoandrosta-1(10),2-dien-4-oate) 4e-06 ± 1e-06 M, Vmax 6e-08 ± 2e-08 M s^-1
Mycobacterium tuberculosis: 4,5:9,10-diseco-3-hydroxy-5,9,17-trioxoandrosta-1(10),2-diene-4-oate hydrolase (EC 3.7.1.17), hsaD (P9WNH5). Source: Characterization of a carbon-carbon hydrolase from Mycobacterium tuberculosis involved in cholesterol metabolism (PMID 19875455).
  - forward direction; rate law Michaelis-Menten; recombinant; 25 °C; concentration(3-Hydroxy-5,9,17-trioxo-4,5:9,10-disecoandrosta-1(10),2-dien-4-oate) 2e-06 to 6e-05 M, Km(3-Hydroxy-5,9,17-trioxo-4,5:9,10-disecoandrosta-1(10),2-dien-4-oate) 1.7e-05 ± 2e-06 M, kcat 0.55 ± 0.02 s^-1, kcat/Km(3-Hydroxy-5,9,17-trioxo-4,5:9,10-disecoandrosta-1(10),2-dien-4-oate) 3.3e+04 ± 3000 M^-1 s^-1
  - forward direction
Also curated for: Mycobacterium tuberculosis EC 3.7.1.17 4,5:9,10-diseco-3-hydroxy-5,9,17-trioxoandrosta-1(10),2-diene-4-oate hydrolase (PMID 17264217).

Reaction: H2O + 3-Hydroxy-5,9,17-trioxo-4,5:9,10-disecoandrosta-1(10),2-dien-4-oate <-> 2-Hydroxyhexa-2,4-dienoate + 9,17-Dioxo-1,2,3,4,10,19-hexanorandrostan-5-oic acid (SABIO-RK)
MetaNetX Reaction: MNXR172877